MUC1-C regulates lineage plasticity driving progression to neuroendocrine prostate cancer
MUC1-C regulates lineage plasticity driving progression to neuroendocrine prostate cancer. Yota Yasumizu, et al. Nat Commun. 2020;11:338. PMC6969104, F9

MUC1-C activates the MYC gene, binds directly to the MYC HLH/LZ domain and contributes to induction of MYC target genes, including CDK4 with phosphorylation of RB,,. MUC1-C also promotes inactivation of RB by MYC/BMI1-mediated suppression of CDKN2A/p16 (ref. ). In the present studies, we found that MUC1-C induces MYC occupancy on the BRN2 promoter with induction of BRN2 expression. In turn, BRN2 induces SOX2 expression. In addition to MYC and SOX2, we show that MUC1-C drives KLF4 and OCT4 (OSKM), which are collectively sufficient for inducing pluripotency and dedifferentiation of somatic cells. MUC1-C also suppresses the p53 signaling pathway and CDKN1A/p21. In addition to MYC, MUC1-C activates the inflammatory TAK1→IKK→NF-κB p65 pathway and, by binding directly to NF-κB p65, promotes activation of NF-κB p65 target genes, including (i) ZEB1 and thereby EMT and stemness, and (ii) EZH2 with increases in H3K27me3 (refs. ,). In this way, MUC1-C integrates activation of the MYC and NF-κB p65 pathways with suppression of p53 and regulation of the RB-E2F axis to drive PC lineage plasticity with dedifferentiation and pluripotency.

Automatic matches of the figure's words to Homo sapiens gene names (unchecked): PC, CDK4, MYC, SOX2, ZEB1, EZH2
